allyl methyl disulfide
Mus musculus, Comparative Toxicogenomics Database, MeSH C054528

Interactions in context:
- allyl methyl disulfide inhibits the reaction [Dimethylformamide results in increased expression of ADGRE1 protein] (PMID 37995826)
- allyl methyl disulfide inhibits the reaction [Dimethylformamide results in increased expression of and results in increased cleavage of CASP1 protein] (PMID 37995826)
- allyl methyl disulfide inhibits the reaction [Dimethylformamide results in increased expression of CCL2 mRNA] (PMID 37995826)
- allyl methyl disulfide inhibits the reaction [Dimethylformamide results in increased phosphorylation of CHUK protein] (PMID 37995826)
- allyl methyl disulfide inhibits the reaction [Dimethylformamide results in decreased activity of CYP2E1 protein] (PMID 37995826)
- allyl methyl disulfide inhibits the reaction [Dimethylformamide results in increased expression of GCLC protein] (PMID 37995826)
- allyl methyl disulfide inhibits the reaction [Dimethylformamide results in increased activity of GOT1 protein] (PMID 37995826)
- allyl methyl disulfide inhibits the reaction [Acetaminophen results in increased activity of GPT protein] (PMID 26969520)
- allyl methyl disulfide inhibits the reaction [Dimethylformamide results in increased activity of GPT protein] (PMID 37995826)
- allyl methyl disulfide inhibits the reaction [Dimethylformamide results in increased expression of HMOX1 protein] (PMID 37995826)
- allyl methyl disulfide inhibits the reaction [Dimethylformamide results in increased expression of and results in increased cleavage of IL1B protein] (PMID 37995826)
- allyl methyl disulfide inhibits the reaction [Dimethylformamide results in increased expression of and results in increased secretion of IL1B protein] (PMID 37995826)
- allyl methyl disulfide inhibits the reaction [Dimethylformamide results in increased expression of IL1B mRNA] (PMID 37995826)
- allyl methyl disulfide inhibits the reaction [Acetaminophen results in increased expression of IL6 protein] (PMID 26969520)
- allyl methyl disulfide inhibits the reaction [Dimethylformamide results in increased expression of and results in increased secretion of IL6 protein] (PMID 37995826)
- allyl methyl disulfide inhibits the reaction [Dimethylformamide results in increased expression of IL6 mRNA] (PMID 37995826)
- allyl methyl disulfide inhibits the reaction [Dimethylformamide results in increased activity of LDHA protein] (PMID 37995826)
- allyl methyl disulfide inhibits the reaction [Dimethylformamide results in increased expression of NFE2L2 protein] (PMID 37995826)
- allyl methyl disulfide inhibits the reaction [Dimethylformamide results in increased phosphorylation of NFKBIA protein] (PMID 37995826)
- allyl methyl disulfide inhibits the reaction [Dimethylformamide results in increased expression of NLRP3 protein] (PMID 37995826)
- allyl methyl disulfide inhibits the reaction [Dimethylformamide results in increased expression of NOS2 mRNA] (PMID 37995826)
- allyl methyl disulfide inhibits the reaction [Dimethylformamide results in increased expression of NOS2 protein] (PMID 37995826)
- allyl methyl disulfide inhibits the reaction [Dimethylformamide results in increased expression of NQO1 protein] (PMID 37995826)
- allyl methyl disulfide inhibits the reaction [Dimethylformamide results in increased expression of PTGS2 protein] (PMID 37995826)
- allyl methyl disulfide inhibits the reaction [Acetaminophen results in increased expression of PTPRC protein] (PMID 26969520)
- allyl methyl disulfide inhibits the reaction [Dimethylformamide results in increased expression of PYCARD protein] (PMID 37995826)
- allyl methyl disulfide inhibits the reaction [Dimethylformamide results in increased expression of and results in increased phosphorylation of RELA protein] (PMID 37995826)
- allyl methyl disulfide inhibits the reaction [Dimethylformamide results in increased phosphorylation of RELA protein] (PMID 37995826)
- allyl methyl disulfide inhibits the reaction [Dimethylformamide results in increased expression of SOD1 protein] (PMID 37995826)
- allyl methyl disulfide inhibits the reaction [Acetaminophen results in increased expression of TNF protein] (PMID 26969520)
- allyl methyl disulfide inhibits the reaction [Dimethylformamide results in increased expression of and results in increased secretion of TNF protein] (PMID 37995826)
- allyl methyl disulfide inhibits the reaction [Dimethylformamide results in increased expression of TNF mRNA] (PMID 37995826)
- allyl methyl disulfide inhibits the reaction [Dimethylformamide results in increased secretion of TNF protein] (PMID 37995826)

Effects on cell and tissue processes:
- allyl methyl disulfide inhibits the reaction [Acetaminophen results in decreased glutathione biosynthetic process], in Liver (PMID 26969520)
- allyl methyl disulfide inhibits the reaction [Dimethylformamide results in increased glutathione catabolic process], in Liver (PMID 37995826)
- allyl methyl disulfide inhibits the reaction [Acetaminophen results in decreased glutathione peroxidase activity], in Liver (PMID 26969520)
- allyl methyl disulfide inhibits the reaction [Acetaminophen results in increased lactate dehydrogenase activity], in Serum (PMID 26969520)
- allyl methyl disulfide inhibits the reaction [Acetaminophen results in increased leukocyte migration involved in inflammatory response], in Liver (PMID 26969520)
- allyl methyl disulfide inhibits the reaction [Dimethylformamide results in increased leukocyte migration involved in inflammatory response], in Liver (PMID 37995826)
- allyl methyl disulfide inhibits the reaction [Acetaminophen results in increased lipid catabolic process], in Liver (PMID 26969520)
- allyl methyl disulfide inhibits the reaction [Dimethylformamide results in increased NLRP3 inflammasome complex], in Liver (PMID 37995826)
- allyl methyl disulfide inhibits the reaction [Dimethylformamide results in increased positive regulation of inflammatory response], in Liver (PMID 37995826)
- allyl methyl disulfide inhibits the reaction [Dimethylformamide results in increased positive regulation of reactive oxygen species biosynthetic process], in Liver (PMID 37995826)
- allyl methyl disulfide inhibits the reaction [Acetaminophen results in decreased superoxide dismutase activity], in Liver (PMID 26969520)
